EC 2.1.1.186: 23S rRNA (cytidine(2498)-2'-O)-methyltransferase

Reaction catalysed:
- cytidine(2498) in 23S rRNA + S-adenosyl-L-methionine = 2'-O-methylcytidine(2498) in 23S rRNA + S-adenosyl-L-homocysteine + H(+)
Class: Transferases (EC 2.-.-.-) > Transferring one-carbon groups (EC 2.1.-.-) > Methyltransferases (EC 2.1.1.-)
Rhea reactions: cytidine(2498) in 23S rRNA + S-adenosyl-L-methionine = 2'-O-methylcytidine(2498) in 23S rRNA + S-adenosyl-L-homocysteine + H(+) (RHEA:42788)

Swiss-Prot proteins (170 in 170 organisms):
- Actinobacillus pleuropneumoniae serotype 3 (strain JL03): rlmM (B0BNW7)
- Actinobacillus pleuropneumoniae serotype 5b (strain L20): rlmM (A3N049)
- Actinobacillus pleuropneumoniae serotype 7 (strain AP76): rlmM (B3H1B0)
- Actinobacillus succinogenes (strain ATCC 55618 / DSM 22257 / CCUG 43843 / 130Z): rlmM (A6VQ01)
- Aeromonas hydrophila subsp. hydrophila (strain ATCC 7966 / DSM 30187 / BCRC 13018 / CCUG 14551 / JCM 1027 / KCTC 2358 / NCIMB 9240 / NCTC 8049): rlmM (A0KHE0)
- Aeromonas salmonicida (strain A449): rlmM (A4SQK6)
- Aggregatibacter aphrophilus (strain NJ8700) (Haemophilus aphrophilus): rlmM (C6ANQ9)
- Alcanivorax borkumensis (strain ATCC 700651 / DSM 11573 / NCIMB 13689 / SK2): rlmM (Q0VP88)
- Aliivibrio fischeri (strain ATCC 700601 / ES114) (Vibrio fischeri): rlmM (Q5E7A8)
- Aliivibrio fischeri (strain MJ11) (Vibrio fischeri): rlmM (B5FAT6)
- Aliivibrio salmonicida (strain LFI1238) (Vibrio salmonicida (strain LFI1238)): rlmM (B6EGG2)
- Alkalilimnicola ehrlichii (strain ATCC BAA-1101 / DSM 17681 / MLHE-1): rlmM (Q0A8J8)
- Alteromonas mediterranea (strain DSM 17117 / CIP 110805 / LMG 28347 / Deep ecotype): rlmM (B4RSU6)
- Aromatoleum aromaticum (strain DSM 19018 / LMG 30748 / EbN1) (Azoarcus sp. (strain EbN1)): rlmM (Q5P1Y4)
- Azoarcus olearius: rlmM (A1K471)
- Azotobacter vinelandii (strain DJ / ATCC BAA-1303): rlmM (C1DEM7)
- Cellvibrio japonicus (strain Ueda107) (Pseudomonas fluorescens subsp. cellulosa): rlmM (B3PKB3)
- Chromohalobacter israelensis (strain ATCC BAA-138 / DSM 3043 / CIP 106854 / NCIMB 13768 / 1H11) (Chromohalobacter salexigens): rlmM (Q1QUU9)
- Citrobacter koseri (strain ATCC BAA-895 / CDC 4225-83 / SGSC4696): rlmM (A8AP21)
- Colwellia psychrerythraea (strain 34H / ATCC BAA-681) (Vibrio psychroerythus): rlmM (Q47YA5)
- Cronobacter sakazakii (strain ATCC BAA-894) (Enterobacter sakazakii): rlmM (A7MR02)
- Dickeya chrysanthemi (strain Ech1591) (Dickeya zeae (strain Ech1591)): rlmM (C6CEU3)
- Ectopseudomonas mendocina (strain ymp) (Pseudomonas mendocina): rlmM (A4XTK0)
- Edwardsiella ictaluri (strain 93-146): rlmM (C5BHA4)
- Enterobacter sp. (strain 638): rlmM (A4WDY6)
- Erwinia tasmaniensis (strain DSM 17950 / CFBP 7177 / CIP 109463 / NCPPB 4357 / Et1/99): rlmM (B2VFX4)
- Escherichia coli (strain 55989 / EAEC): rlmM (B7LEY3)
- Escherichia coli (strain ATCC 8739 / DSM 1576 / NBRC 3972 / NCIMB 8545 / WDCM 00012 / Crooks): rlmM (B1IU35)
- Escherichia coli (strain B / BL21-DE3): rlmM (C5W8B2)
- Escherichia coli (strain B / REL606): rlmM (C6UCT5)
- Escherichia coli (strain K12 / DH10B): rlmM (B1XDL5)
- Escherichia coli (strain K12 / MC4100 / BW2952): rlmM (C4ZZW1)
- Escherichia coli (strain K12): rlmM (P0ADR6)
- Escherichia coli (strain SE11): rlmM (B6I6K4)
- Escherichia coli (strain SMS-3-5 / SECEC): rlmM (B1LR00)
- Escherichia coli (strain UTI89 / UPEC): rlmM (Q1R7N4)
- Escherichia coli O127:H6 (strain E2348/69 / EPEC): rlmM (B7UHM2)
- Escherichia coli O139:H28 (strain E24377A / ETEC): rlmM (A7ZQQ1)
- Escherichia coli O157:H7: rlmM (P0ADR7)
- Escherichia coli O157:H7 (strain EC4115 / EHEC): rlmM (B5Z4C6)
- Escherichia coli O157:H7 (strain TW14359 / EHEC): rlmM (C6USC2)
- Escherichia coli O17:K52:H18 (strain UMN026 / ExPEC): rlmM (B7N740)
- Escherichia coli O1:K1 / APEC: rlmM (A1AEZ3)
- Escherichia coli O45:K1 (strain S88 / ExPEC): rlmM (B7MLC7)
- Escherichia coli O6:H1 (strain CFT073 / ATCC 700928 / UPEC): rlmM (Q8FEE5)
- Escherichia coli O6:K15:H31 (strain 536 / UPEC): rlmM (Q0TE53)
- Escherichia coli O7:K1 (strain IAI39 / ExPEC): rlmM (B7NVV4)
- Escherichia coli O8 (strain IAI1): rlmM (B7LXM2)
- Escherichia coli O81 (strain ED1a): rlmM (B7MYV7)
- Escherichia coli O9:H4 (strain HS): rlmM (A8A3U1)
- Escherichia fergusonii (strain ATCC 35469 / DSM 13698 / CCUG 18766 / IAM 14443 / JCM 21226 / LMG 7866 / NBRC 102419 / NCTC 12128 / CDC 0568-73): rlmM (B7LVW4)
- Haemophilus ducreyi (strain 35000HP / ATCC 700724): rlmM (Q7VLM7)
- Haemophilus influenzae (strain 86-028NP): rlmM (Q4QLA4)
- Haemophilus influenzae (strain ATCC 51907 / DSM 11121 / KW20 / Rd): rlmM (P45100)
- Haemophilus influenzae (strain PittEE): rlmM (A5UCR5)
- Haemophilus influenzae (strain PittGG): rlmM (A5UIV9)
- Hahella chejuensis (strain KCTC 2396): rlmM (Q2SJS1)
- Halorhodospira halophila (strain DSM 244 / SL1) (Ectothiorhodospira halophila (strain DSM 244 / SL1)): rlmM (A1WXL3)
- Histophilus somni (strain 129Pt) (Haemophilus somnus): rlmM (Q0I256)
- Histophilus somni (strain 2336) (Haemophilus somnus): rlmM (B0UVZ4)
- Idiomarina loihiensis (strain ATCC BAA-735 / DSM 15497 / L2-TR): rlmM (Q5QW15)
- Klebsiella pneumoniae subsp. pneumoniae (strain ATCC 700721 / MGH 78578): rlmM (A6TD87)
- Klebsiella variicola (strain 342) (Klebsiella pneumoniae): rlmM (B5XUY0)
- Laribacter hongkongensis (strain HLHK9): rlmM (C1DB52)
- Mannheimia succiniciproducens (strain KCTC 0769BP / MBEL55E): rlmM (Q65U59)
- Marinobacter nauticus (strain ATCC 700491 / DSM 11845 / VT8) (Marinobacter aquaeolei): rlmM (A1U1J4)
- Marinomonas sp. (strain MWYL1): rlmM (A6VWM5)
- Methylococcus capsulatus (strain ATCC 33009 / NCIMB 11132 / Bath): rlmM (Q60CL4)
- Musicola paradisiaca (strain Ech703) (Dickeya paradisiaca) (Dickeya dadantii): rlmM (C6CC07)
- Pasteurella multocida (strain Pm70): rlmM (Q9CN71)
- Pectobacterium atrosepticum (strain SCRI 1043 / ATCC BAA-672) (Erwinia carotovora subsp. atroseptica): rlmM (Q6D8F7)
- Pectobacterium carotovorum subsp. carotovorum (strain PC1): rlmM (C6DAH1)
- Photobacterium profundum (strain SS9): rlmM (Q6LN05)
- Photorhabdus asymbiotica subsp. asymbiotica (strain ATCC 43949 / 3105-77) (Xenorhabdus luminescens (strain 2)): rlmM (C7BKL0)
- Photorhabdus laumondii subsp. laumondii (strain DSM 15139 / CIP 105565 / TT01) (Photorhabdus luminescens subsp. laumondii): rlmM (Q7N8R4)
- Photorhabdus sp. (strain Az29): rlmM (Q6QNZ6)
- Proteus mirabilis (strain HI4320): rlmM (B4F2E7)
- Pseudoalteromonas atlantica (strain T6c / ATCC BAA-1087): rlmM (Q15TS0)
- Pseudoalteromonas translucida (strain TAC 125): rlmM (Q3IKB2)
- Pseudomonas aeruginosa (strain ATCC 15692 / DSM 22644 / CIP 104116 / JCM 14847 / LMG 12228 / 1C / PRS 101 / PAO1): rlmM (Q9I3F4)
- Pseudomonas aeruginosa (strain LESB58): rlmM (B7UVG0)
- Pseudomonas aeruginosa (strain UCBPP-PA14): rlmM (Q02K46)
- Pseudomonas entomophila (strain DSM 28517 / CCUG 61470 / CECT 7985 / L48): rlmM (Q1I7B1)
- Pseudomonas fluorescens (strain ATCC BAA-477 / NRRL B-23932 / Pf-5): rlmM (Q4KFD4)
- Pseudomonas fluorescens (strain Pf0-1): rlmM (Q3K9C8)
- Pseudomonas fluorescens (strain SBW25): rlmM (C3K5G4)
- Pseudomonas paraeruginosa (strain DSM 24068 / PA7) (Pseudomonas aeruginosa (strain PA7)): rlmM (A6V7T6)
- Pseudomonas putida (strain ATCC 47054 / DSM 6125 / CFBP 8728 / NCIMB 11950 / KT2440): rlmM (Q88L23)
- Pseudomonas putida (strain ATCC 700007 / DSM 6899 / JCM 31910 / BCRC 17059 / LMG 24140 / F1): rlmM (A5W6J0)
- Pseudomonas putida (strain GB-1): rlmM (B0KGD7)
- Pseudomonas putida (strain W619): rlmM (B1J5D5)
- Pseudomonas savastanoi pv. phaseolicola (strain 1448A / Race 6) (Pseudomonas syringae pv. phaseolicola (strain 1448A / Race 6)): rlmM (Q48GK0)
- Pseudomonas syringae pv. syringae (strain B728a): rlmM (Q4ZQY7)
- Pseudomonas syringae pv. tomato (strain ATCC BAA-871 / DC3000): rlmM (Q884S1)
- Psychromonas ingrahamii (strain DSM 17664 / CCUG 51855 / 37): rlmM (A1SV95)
- Saccharophagus degradans (strain 2-40 / ATCC 43961 / DSM 17024): rlmM (Q21LL4)
- Salmonella agona (strain SL483): rlmM (B5F4S7)
- Salmonella arizonae (strain ATCC BAA-731 / CDC346-86 / RSK2980): rlmM (A9MSA2)
- Salmonella choleraesuis (strain SC-B67): rlmM (Q57KD6)
- Salmonella dublin (strain CT_02021853): rlmM (B5FTY5)
- Salmonella enteritidis PT4 (strain P125109): rlmM (B5QWR4)
- Salmonella gallinarum (strain 287/91 / NCTC 13346): rlmM (B5RDV8)
- Salmonella heidelberg (strain SL476): rlmM (B4TGN7)
- Salmonella newport (strain SL254): rlmM (B4T4X5)
- Salmonella paratyphi A (strain AKU_12601): rlmM (B5BF35)
- Salmonella paratyphi A (strain ATCC 9150 / SARB42): rlmM (Q5PEK5)
- Salmonella paratyphi B (strain ATCC BAA-1250 / SPB7): rlmM (A9N2J6)
- Salmonella paratyphi C (strain RKS4594): rlmM (C0PXG9)
- Salmonella schwarzengrund (strain CVM19633): rlmM (B4TUK1)
- Salmonella typhi: rlmM (Q8XFI3)
- Salmonella typhimurium (strain LT2 / SGSC1412 / ATCC 700720): rlmM (Q7CPW1)
- Serratia proteamaculans (strain 568): rlmM (A8GIF9)
- Shewanella amazonensis (strain ATCC BAA-1098 / SB2B): rlmM (A1S8C4)
- Shewanella baltica (strain OS155 / ATCC BAA-1091): rlmM (A3D2C2)
- Shewanella baltica (strain OS185): rlmM (A6WL14)
- Shewanella baltica (strain OS195): rlmM (A9KTM5)
- Shewanella baltica (strain OS223): rlmM (B8EAT7)
- Shewanella denitrificans (strain OS217 / ATCC BAA-1090 / DSM 15013): rlmM (Q12L35)
- Shewanella frigidimarina (strain NCIMB 400): rlmM (Q07ZE4)
- Shewanella halifaxensis (strain HAW-EB4): rlmM (B0TPH1)
- Shewanella loihica (strain ATCC BAA-1088 / PV-4): rlmM (A3QGM9)
- Shewanella oneidensis (strain ATCC 700550 / JCM 31522 / CIP 106686 / LMG 19005 / NCIMB 14063 / MR-1): rlmM (Q8EGQ9)
- Shewanella pealeana (strain ATCC 700345 / ANG-SQ1): rlmM (A8H6W1)
- Shewanella putrefaciens (strain CN-32 / ATCC BAA-453): rlmM (A4Y4Y0)
- Shewanella sediminis (strain HAW-EB3): rlmM (A8FYK0)
- Shewanella sp. (strain ANA-3): rlmM (A0KZ99)
- Shewanella sp. (strain MR-4): rlmM (Q0HGM5)
- Shewanella sp. (strain MR-7): rlmM (Q0HSX8)
- Shewanella sp. (strain W3-18-1): rlmM (A1RLU3)
- Shewanella woodyi (strain ATCC 51908 / MS32): rlmM (B1KQX8)
- Shigella boydii serotype 18 (strain CDC 3083-94 / BS512): rlmM (B2TZC9)
- Shigella boydii serotype 4 (strain Sb227): rlmM (Q31XI5)
- Shigella dysenteriae serotype 1 (strain Sd197): rlmM (Q32CB2)
- Shigella flexneri: rlmM (Q83JW6)
- Shigella flexneri serotype 5b (strain 8401): rlmM (Q0T154)
- Shigella sonnei (strain Ss046): rlmM (Q3YY51)
- Sodalis glossinidius (strain morsitans): rlmM (Q2NRJ6)
- Stenotrophomonas maltophilia (strain K279a): rlmM (B2FPH5)
- Stenotrophomonas maltophilia (strain R551-3): rlmM (B4SK51)
- Stutzerimonas stutzeri (strain A1501) (Pseudomonas stutzeri): rlmM (A4VKM0)
- Teredinibacter turnerae (strain ATCC 39867 / T7901): rlmM (C5BR43)
- Thauera aminoaromatica: rlmM (C4ZJM0)
- Tolumonas auensis (strain DSM 9187 / NBRC 110442 / TA 4): rlmM (C4L9Y9)
- Vibrio atlanticus (strain LGP32) (Vibrio splendidus (strain Mel32)): rlmM (B7VJ92)
- Vibrio campbellii (strain ATCC BAA-1116): rlmM (A7N1H7)
- Vibrio parahaemolyticus serotype O3:K6 (strain RIMD 2210633): rlmM (Q87RT2)
- Vibrio vulnificus (strain CMCP6): rlmM (Q8DFB2)
- Vibrio vulnificus (strain YJ016): rlmM (Q7MN36)
- Xanthomonas campestris pv. campestris (strain 8004): rlmM (Q4UR65)
- Xanthomonas campestris pv. campestris (strain ATCC 33913 / DSM 3586 / NCPPB 528 / LMG 568 / P 25): rlmM (Q8PCB8)
- Xanthomonas campestris pv. campestris (strain B100): rlmM (B0RUG0)
- Xanthomonas citri pv. citri (strain 306): rlmM (Q8PNZ9)
- Xanthomonas euvesicatoria pv. vesicatoria (strain 85-10) (Xanthomonas campestris pv. vesicatoria): rlmM (Q3BX58)
- Xanthomonas oryzae pv. oryzae (strain KACC10331 / KXO85): rlmM (Q5GWE6)
- Xanthomonas oryzae pv. oryzae (strain MAFF 311018): rlmM (Q2NZK8)
- Xanthomonas oryzae pv. oryzae (strain PXO99A): rlmM (B2SPV7)
- Xylella fastidiosa (strain 9a5c): rlmM (Q9PFD0)
- Xylella fastidiosa (strain M12): rlmM (B0U5D5)
- Xylella fastidiosa (strain M23): rlmM (B2I9N9)
- Xylella fastidiosa (strain Temecula1 / ATCC 700964): rlmM (Q87AC0)
- Yersinia enterocolitica serotype O:8 / biotype 1B (strain NCTC 13174 / 8081): rlmM (A1JPA5)
- Yersinia pestis: rlmM (Q8ZH78)
- Yersinia pestis (strain Pestoides F): rlmM (A4TLA5)
- Yersinia pestis bv. Antiqua (strain Angola): rlmM (A9R2P6)
- Yersinia pestis bv. Antiqua (strain Antiqua): rlmM (Q1CAQ2)
- Yersinia pestis bv. Antiqua (strain Nepal516): rlmM (Q1CFD2)
- Yersinia pseudotuberculosis serotype I (strain IP32953): rlmM (Q667H7)
- Yersinia pseudotuberculosis serotype IB (strain PB1/+): rlmM (B2JZ47)
- Yersinia pseudotuberculosis serotype O:1b (strain IP 31758): rlmM (A7FFF7)
- Yersinia pseudotuberculosis serotype O:3 (strain YPIII): rlmM (B1JQE8)
